MNXR153042: L-Aspartate:tRNA(Asp) ligase (AMP-forming)

Reaction: diphosphate (MNXM11) + AMP (MNXM728294) + L-Aspartyl-tRNA(Asp) (MNXM730168) = L-aspartate (MNXM1364497) + ATP (MNXM3) + tRNAasp (MNXM90752)
Not balanced or not checked.
EC numbers: 6.1.1.12 (aspartate--tRNA ligase); 6.1.1.23 (aspartate--tRNA(Asn) ligase)

The same reaction in each source database:
- ModelSEED rxn06936 (L-Aspartate:tRNA(Asp) ligase (AMP-forming); Aspartyl-tRNA synthetase; R05577; aspartate--trna ligase): ATP + L-Aspartate + tRNA(Asp) = PPi + AMP + H+ + L-Aspartyl-tRNA(Asp)
- ModelSEED rxn30161 (Aspartyl-tRNA synthetase, mitochondrial; Aspartyl-tRNA synthetase; L-Aspartate:tRNA(Asp) ligase (AMP-forming); MSD1; aspartate--trna ligase): ATP + L-Aspartate + tRNA(Asp) = PPi + AMP + H+ + L-Aspartyl-tRNA(Asp)
